a 5'-end adenosine-5'-diphospho-5'-ribonucleotide-RNA + a ribonucleoside 5'-triphosphate = a 5'-end NTP-ribonucleotide-RNA + AMP + H(+)
Rhea reaction RHEA:57536

Left side:
- a 5'-end adenosine-5'-diphospho-5'-ribonucleotide-RNA: GENERIC:14922; reactive part adenosine-5'-diphospho-5'-(ribonucleotide) residue (CHEBI:138280)
- a ribonucleoside 5'-triphosphate [nucleoside 5'-triphoshate(4−)]: CHEBI:61557; formula C5H8O13P3R, charge -4; SMILES *[C@@H]1O[C@H](COP(=O)([O-])OP(=O)([O-])OP(=O)([O-])[O-])[C@@H](O)[C@H]1O
Right side:
- a 5'-end NTP-ribonucleotide-RNA: GENERIC:14920; reactive part 5'-NTP-ribonucleotide residue (CHEBI:141855)
- AMP [adenosine 5'-monophosphate(2−)]: CHEBI:456215; formula C10H12N5O7P, charge -2; SMILES Nc1ncnc2c1ncn2[C@@H]1O[C@H](COP(=O)([O-])[O-])[C@@H](O)[C@H]1O
- H(+) [hydron]: CHEBI:15378; formula H, charge 1; SMILES [H+]
Reaction SMILES (left to right): *O[C@H]1[C@@H](O)[C@H](*)O[C@@H]1COP(=O)([O-])OP(=O)([O-])OC[C@H]1O[C@@H](N2/C=N\C3=C2N=CN=C3N)[C@H](O)[C@@H]1O.*[C@@H]1O[C@H](COP(=O)([O-])OP(=O)([O-])OP(=O)([O-])[O-])[C@@H](O)[C@H]1O>>*O[C@H]1[C@@H](O)[C@H](*)O[C@@H]1COP(=O)([O-])O[C@H]1[C@@H](O)[C@H](*)O[C@@H]1COP(=O)([O-])OP(=O)([O-])OP(=O)([O-])[O-].NC1=NC=NC2=C1N=CN2[C@@H]1O[C@H](COP(=O)([O-])[O-])[C@@H](O)[C@H]1O.[H+]
Status: approved, chemically balanced.
Comment: RHEA:57536 part-of RHEA:57528
General form of 1 reaction(s):
- a 5'-end adenosine-5'-diphospho-5'-ribonucleotide-tRNA(His) + GTP = a 5'-end triphospho-guanosine-ribonucleotide-tRNA(His) + AMP + H(+) (RHEA:54560)

Literature: PMID:24548272, PMID:27484477, PMID:22456265
